EC 6.3.5.7: glutaminyl-tRNA synthase (glutamine-hydrolyzing) (part 2 of 2)

Reaction catalysed:
- L-glutamyl-tRNA(Gln) + L-glutamine + ATP + H2O = L-glutaminyl-tRNA(Gln) + L-glutamate + ADP + phosphate + H(+)
Other names: GatCAB; GatDE; GatFAB; Glu-AdT; glutamyl-tRNA(Gln) amidotransferase; Glu-tRNA(Gln) amidotransferase
Comments:
- In systems lacking discernible glutamine--tRNA ligase (EC 6.1.1.18), glutaminyl-tRNA(Gln) is formed by a two-enzyme system.
- In the first step, a nondiscriminating ligase (EC 6.1.1.24) mischarges tRNA(Gln) with glutamate, forming glutamyl-tRNA(Gln).
- The glutamyl-tRNA(Gln) is not used in protein synthesis until the present enzyme converts it into glutaminyl-tRNA(Gln) (glutamyl-tRNA(Glu) is not a substrate for this enzyme).
- A glutaminase subunit (cf. EC 3.5.1.2) produces an ammonia molecule that is transferred by a 30 A tunnel to a synthase subunit, where it is ligated to the carboxy group that has been activated by phosphorylation.
- Some bacterial GatCAB complexes also has the activity of EC 6.3.5.6.
Class: Ligases (EC 6.-.-.-) > Forming carbon-nitrogen bonds (EC 6.3.-.-) > Carbon--nitrogen ligases with glutamine as amido-N-donor (EC 6.3.5.-)
Rhea reactions: L-glutamyl-tRNA(Gln) + L-glutamine + ATP + H2O = L-glutaminyl-tRNA(Gln) + L-glutamate + ADP + phosphate + H(+) (RHEA:17521)
Cofactors recorded on its proteins: Mg(2+) (637)

- Marinomonas sp. (strain MWYL1): gatB (A6VWM9)
- Mesoplasma florum (strain ATCC 33453 / NBRC 100688 / NCTC 11704 / L1) (Acholeplasma florum): gatB (Q6F1V4)
- Mesorhizobium japonicum (strain LMG 29417 / CECT 9101 / MAFF 303099) (Mesorhizobium loti (strain MAFF 303099)): gatB (Q98ND3)
- Methanobrevibacter smithii (strain ATCC 35061 / DSM 861 / OCM 144 / PS): gatB (A5UM78)
- Methanocaldococcus jannaschii (strain ATCC 43067 / DSM 2661 / JAL-1 / JCM 10045 / NBRC 100440) (Methanococcus jannaschii): gatB (Q57624)
- Methanococcoides burtonii (strain DSM 6242 / NBRC 107633 / OCM 468 / ACE-M): gatB (Q12VH2)
- Methanococcus aeolicus (strain ATCC BAA-1280 / DSM 17508 / OCM 812 / Nankai-3): gatB (A6UU57)
- Methanococcus maripaludis (strain C5 / ATCC BAA-1333): gatB (A4FXX9)
- Methanococcus maripaludis (strain C6 / ATCC BAA-1332): gatB (A9AAZ8)
- Methanococcus maripaludis (strain C7 / ATCC BAA-1331): gatB (A6VFN7)
- Methanococcus maripaludis (strain DSM 14266 / JCM 13030 / NBRC 101832 / S2 / LL): gatB (P61350)
- Methanococcus vannielii (strain ATCC 35089 / DSM 1224 / JCM 13029 / OCM 148 / SB): gatB (A6UNT0)
- Methanopyrus kandleri (strain AV19 / DSM 6324 / JCM 9639 / NBRC 100938): gatB (Q8TWS2)
- Methanoregula boonei (strain DSM 21154 / JCM 14090 / 6A8): gatB (A7I6L5)
- Methanosarcina acetivorans (strain ATCC 35395 / DSM 2834 / JCM 12185 / C2A): gatB (Q8THJ0)
- Methanosarcina barkeri (strain Fusaro / DSM 804): gatB (Q46E34)
- Methanosarcina mazei (strain ATCC BAA-159 / DSM 3647 / Goe1 / Go1 / JCM 11833 / OCM 88) (Methanosarcina frisia): gatB (Q8PXJ0)
- Methanosphaera stadtmanae (strain ATCC 43021 / DSM 3091 / JCM 11832 / MCB-3): gatB (Q2NHE8)
- Methanospirillum hungatei JF-1 (strain ATCC 27890 / DSM 864 / NBRC 100397 / JF-1): gatB (Q2FQM1)
- Methanothermobacter thermautotrophicus (strain ATCC 29096 / DSM 1053 / JCM 10044 / NBRC 100330 / Delta H) (Methanobacterium thermoautotrophicum): gatB (O27341)
- Methylacidiphilum infernorum (isolate V4) (Methylokorus infernorum (strain V4)): gatB (B3DWT5)
- Methylobacillus flagellatus (strain ATCC 51484 / DSM 6875 / VKM B-1610 / KT): gatB (Q1GYD4)
- Methylobacterium nodulans (strain LMG 21967 / CNCM I-2342 / ORS 2060): gatB (B8IL55)
- Methylobacterium radiotolerans (strain ATCC 27329 / DSM 1819 / JCM 2831 / NBRC 15690 / NCIMB 10815 / 0-1): gatB (B1LUB2)
- Methylobacterium sp. (strain 4-46): gatB (B0UHC4)
- Methylocella silvestris (strain DSM 15510 / CIP 108128 / LMG 27833 / NCIMB 13906 / BL2): gatB (B8EPC0)
- Methylococcus capsulatus (strain ATCC 33009 / NCIMB 11132 / Bath): gatB (Q60CK9)
- Methylorubrum extorquens (strain CM4 / NCIMB 13688) (Methylobacterium extorquens): gatB (B7KTR5)
- Methylorubrum extorquens (strain PA1) (Methylobacterium extorquens): gatB (A9VWZ8)
- Methylorubrum populi (strain ATCC BAA-705 / NCIMB 13946 / BJ001) (Methylobacterium populi): gatB (B1ZIK6)
- Meyerozyma guilliermondii (strain ATCC 6260 / CBS 566 / DSM 6381 / JCM 1539 / NBRC 10279 / NRRL Y-324) (Yeast) (Candida guilliermondii): PET112 (A5DE65)
- Micromonas commoda (Picoplanktonic green alga): GATB1 (C1E9T6), GATB2 (C1FJ20)
- Micromonas pusilla (strain CCMP1545) (Picoplanktonic green alga): GATB1 (C1MIE8), GATB2 (C1N138)
- Moorella thermoacetica (strain ATCC 39073 / JCM 9320): gatB (Q2RGY5)
- Moraxella catarrhalis (Branhamella catarrhalis): gatB (Q49092)
- Mus musculus (Mouse): Gatb (Q99JT1)
- Mycobacterium avium (strain 104): gatB (A0QJD1)
- Mycobacterium bovis (strain ATCC BAA-935 / AF2122/97): gatB (P64200)
- Mycobacterium bovis (strain BCG / Pasteur 1173P2): gatB (A1KN04)
- Mycobacterium bovis (strain BCG / Tokyo 172 / ATCC 35737 / TMC 1019): gatB (C1AGC5)
- Mycobacterium leprae (strain Br4923): gatB (B8ZS22)
- Mycobacterium leprae (strain TN): gatB (O33107)
- Mycobacterium sp. (strain JLS): gatB (A3PXN5)
- Mycobacterium sp. (strain KMS): gatB (A1UE81)
- Mycobacterium sp. (strain MCS): gatB (Q1BAT1)
- Mycobacterium tuberculosis (strain ATCC 25177 / H37Ra): gatB (A5U721)
- Mycobacterium tuberculosis (strain ATCC 25618 / H37Rv): gatB (P9WN61)
- Mycobacterium tuberculosis (strain CDC 1551 / Oshkosh): gatB (P9WN60)
- Mycolicibacterium paratuberculosis (strain ATCC BAA-968 / K-10) (Mycobacterium paratuberculosis): gatB (P61346)
- Mycolicibacterium smegmatis (strain ATCC 700084 / mc(2)155) (Mycobacterium smegmatis): gatB (A0QUX1)
- Mycoplasma capricolum subsp. capricolum (strain California kid / ATCC 27343 / NCTC 10154): gatB (Q2SRE4)
- Mycoplasma mobile (strain ATCC 43663 / 163K / NCTC 11711) (Mesomycoplasma mobile): gatB (Q6KHR6)
- Mycoplasma mycoides subsp. mycoides SC (strain CCUG 32753 / NCTC 10114 / PG1): gatB (P61345)
- Mycoplasmoides gallisepticum (strain R(low / passage 15 / clone 2)) (Mycoplasma gallisepticum): gatB (Q7NAN0)
- Mycoplasmoides genitalium (strain ATCC 33530 / DSM 19775 / NCTC 10195 / G37) (Mycoplasma genitalium): gatB (P47346)
- Mycoplasmoides pneumoniae (strain ATCC 29342 / M129 / Subtype 1) (Mycoplasma pneumoniae): gatB (P75533)
- Mycoplasmopsis agalactiae (strain NCTC 10123 / CIP 59.7 / PG2) (Mycoplasma agalactiae): gatB (A5IZF7)
- Mycoplasmopsis pulmonis (strain UAB CTIP) (Mycoplasma pulmonis): gatB (Q98R09)
- Mycoplasmopsis synoviae (strain 53) (Mycoplasma synoviae): gatB (Q4A6V9)
- Mycosarcoma maydis (Corn smut fungus) (Ustilago maydis): UMAG_10688 (Q4P525)
- Myxococcus xanthus (strain DK1622): gatB (Q1DCA2)
- Naegleria gruberi (Amoeba): NAEGRDRAFT_36099 (D2V9W6)
- Natronomonas pharaonis (strain ATCC 35678 / DSM 2160 / CIP 103997 / JCM 8858 / NBRC 14720 / NCIMB 2260 / Gabara) (Halobacterium pharaonis): gatB (Q3IT33)
- Neisseria gonorrhoeae (strain ATCC 700825 / FA 1090): gatB (Q5F8V0)
- Neisseria gonorrhoeae (strain NCCP11945): gatB (B4RM87)
- Neisseria meningitidis serogroup A / serotype 4A (strain DSM 15465 / Z2491): gatB (Q9JTZ3)
- Neisseria meningitidis serogroup B (strain ATCC BAA-335 / MC58): gatB (Q9JYZ7)
- Neisseria meningitidis serogroup C (strain 053442): gatB (A9M005)
- Neisseria meningitidis serogroup C / serotype 2a (strain ATCC 700532 / DSM 15464 / FAM18): gatB (A1KUI0)
- Neurospora crassa (strain ATCC 24698 / 74-OR23-1A / CBS 708.71 / DSM 1257 / FGSC 987): NCU09025 (Q7S2V0)
- Nitratidesulfovibrio vulgaris (strain ATCC 29579 / DSM 644 / CCUG 34227 / NCIMB 8303 / VKM B-1760 / Hildenborough) (Desulfovibrio vulgaris): gatB (Q72AV5)
- Nitratidesulfovibrio vulgaris (strain DP4) (Desulfovibrio vulgaris): gatB (A1VCY2)
- Nitratidesulfovibrio vulgaris (strain DSM 19637 / Miyazaki F) (Desulfovibrio vulgaris): gatB (B8DKV6)
- Nitrobacter hamburgensis (strain DSM 10229 / NCIMB 13809 / X14): gatB (Q1QL34)
- Nitrobacter winogradskyi (strain ATCC 25391 / DSM 10237 / CIP 104748 / NCIMB 11846 / Nb-255): gatB (Q3SR35)
- Nitrosococcus oceani (strain ATCC 19707 / BCRC 17464 / JCM 30415 / NCIMB 11848 / C-107): gatB (Q3J9M1)
- Nitrosomonas europaea (strain ATCC 19718 / CIP 103999 / KCTC 2705 / NBRC 14298): gatB (Q82T56)
- Nitrosomonas eutropha (strain DSM 101675 / C91 / Nm57): gatB (Q0AFP3)
- Nitrosospira multiformis (strain ATCC 25196 / NCIMB 11849 / C 71): gatB (Q2YC90)
- Nocardia farcinica (strain IFM 10152): gatB (Q5YRV4)
- Nocardioides sp. (strain ATCC BAA-499 / JS614): gatB (A1SMA0)
- Nostoc punctiforme (strain ATCC 29133 / PCC 73102): gatB (B2J8F0)
- Nostoc sp. (strain PCC 7120 / SAG 25.82 / UTEX 2576): gatB (Q8YX22)
- Novosphingobium aromaticivorans (strain ATCC 700278 / DSM 12444 / CCUG 56034 / CIP 105152 / NBRC 16084 / F199): gatB (Q2G4F6)
- Oceanobacillus iheyensis (strain DSM 14371 / CIP 107618 / JCM 11309 / KCTC 3954 / HTE831): gatB (Q8ES77)
- Oenococcus oeni (strain ATCC BAA-331 / PSU-1): gatB (Q04DD2)
- Oleidesulfovibrio alaskensis (strain ATCC BAA-1058 / DSM 17464 / G20) (Desulfovibrio alaskensis): gatB (Q30Y35)
- Opitutus terrae (strain DSM 11246 / JCM 15787 / PB90-1): gatB (B1ZQN4)
- Orientia tsutsugamushi (strain Boryong) (Rickettsia tsutsugamushi): gatB (A5CEC9)
- Orientia tsutsugamushi (strain Ikeda) (Rickettsia tsutsugamushi): gatB (B3CQQ8)
- Oryza sativa subsp. indica (Rice): GATB (A2ZF53)
- Oryza sativa subsp. japonica (Rice): GATB (Q2R2Z0)
- Ostreococcus lucimarinus (strain CCE9901): GATB (A4S450)
- Ostreococcus tauri (Marine green alga): GATB (Q00YU3)
- Paenarthrobacter aurescens (strain TC1): gatB (A1R4R2)
- Paraburkholderia phymatum (strain DSM 17167 / CIP 108236 / LMG 21445 / STM815) (Burkholderia phymatum): gatB (B2JJW3)
- Paraburkholderia phytofirmans (strain DSM 17436 / LMG 22146 / PsJN) (Burkholderia phytofirmans): gatB (B2T1M5)
- Paraburkholderia xenovorans (strain LB400): gatB (Q146Y4)
- Paracoccidioides brasiliensis: Q208S2
- Paracoccidioides brasiliensis (strain Pb18): PADG_00638 (C1G198)
- Paracoccidioides lutzii (strain ATCC MYA-826 / Pb01) (Paracoccidioides brasiliensis): PAAG_01970 (C1GTX5)
- Paramagnetospirillum magneticum (strain ATCC 700264 / AMB-1) (Magnetospirillum magneticum): gatB (Q2W6Y7)
- Parasynechococcus marenigrum (strain WH8102): gatB (Q7U3S3)
- Paulinella chromatophora (Freshwater filose amoeba): PCC_0364 (B1X4D6)
- Pediococcus pentosaceus (strain ATCC 25745 / CCUG 21536 / LMG 10740 / 183-1w): gatB (Q03EG6)
- Pelagibacter ubique (strain HTCC1062): gatB (Q4FLQ8)
- Pelobacter propionicus (strain DSM 2379 / NBRC 103807 / OttBd1): gatB (A1ATL4)
- Pelodictyon phaeoclathratiforme (strain DSM 5477 / BU-1): gatB (B4SBR1)
- Pelotomaculum thermopropionicum (strain DSM 13744 / JCM 10971 / SI): gatB (A5CZ96)
- Penicillium rubens (strain ATCC 28089 / DSM 1075 / NRRL 1951 / Wisconsin 54-1255) (Penicillium chrysogenum): Pc13g09720 (B6H4I3)
- Persephonella marina (strain DSM 14350 / EX-H1): gatB (C0QUH9)
- Physcomitrium patens (Spreading-leaved earth moss) (Physcomitrella patens): GATB (A9TWD9)
- Phytophthora infestans (strain T30-4) (Potato late blight agent): PITG_07062 (D0N761)
- Picosynechococcus sp. (strain ATCC 27264 / PCC 7002 / PR-6) (Agmenellum quadruplicatum): gatB (B1XKN8)
- Podospora anserina (strain S / ATCC MYA-4624 / DSM 980 / FGSC 10383) (Pleurage anserina): Pa_5_9870 (B2AL82)
- Polynucleobacter asymbioticus (strain DSM 18221 / CIP 109841 / QLW-P1DMWA-1) (Polynucleobacter necessarius subsp. asymbioticus): gatB (A4T0G5)
- Prochlorococcus marinus (strain AS9601): gatB (A2BNH6)
- Prochlorococcus marinus (strain MIT 9303): gatB (A2CDJ8)
- Prochlorococcus marinus (strain MIT 9312): gatB (Q31DD5)
- Prochlorococcus marinus (strain MIT 9313): gatB (Q7TUK1)
- Prochlorococcus marinus (strain MIT 9515): gatB (A2BU03)
- Prochlorococcus marinus (strain NATL1A): gatB (A2BZG6)
- Prochlorococcus marinus (strain NATL2A): gatB (Q46I09)
- Prochlorococcus marinus (strain SARG / CCMP1375 / SS120): gatB (Q7VEG1)
- Prochlorococcus marinus subsp. pastoris (strain CCMP1986 / NIES-2087 / MED4): gatB (Q7V3M7)
- Prosthecochloris aestuarii (strain DSM 271 / SK 413): gatB (B4S5P3)
- Protochlamydia amoebophila (strain UWE25): gatB (Q6MDF6)
- Pseudarthrobacter chlorophenolicus (strain ATCC 700700 / DSM 12829 / CIP 107037 / JCM 12360 / KCTC 9906 / NCIMB 13794 / A6) (Arthrobacter chlorophenolicus): gatB (B8HFK2)
- Pseudomonas aeruginosa (strain ATCC 15692 / DSM 22644 / CIP 104116 / JCM 14847 / LMG 12228 / 1C / PRS 101 / PAO1): gatB (Q9HVT7)
- Pseudomonas aeruginosa (strain LESB58): gatB (B7V024)
- Pseudomonas aeruginosa (strain UCBPP-PA14): gatB (Q02GV7)
- Pseudomonas entomophila (strain DSM 28517 / CCUG 61470 / CECT 7985 / L48): gatB (Q1IED4)
- Pseudomonas fluorescens (strain ATCC BAA-477 / NRRL B-23932 / Pf-5): gatB (Q4KIA9)
- Pseudomonas fluorescens (strain Pf0-1): gatB (Q3KI28)
- Pseudomonas fluorescens (strain SBW25): gatB (C3K6Y3)
- Pseudomonas paraeruginosa (strain DSM 24068 / PA7) (Pseudomonas aeruginosa (strain PA7)): gatB (A6VBJ9)
- Pseudomonas putida (strain ATCC 47054 / DSM 6125 / CFBP 8728 / NCIMB 11950 / KT2440): gatB (Q88PC0)
- Pseudomonas putida (strain ATCC 700007 / DSM 6899 / JCM 31910 / BCRC 17059 / LMG 24140 / F1): gatB (A5VZ21)
- Pseudomonas putida (strain GB-1): gatB (B0KQF9)
- Pseudomonas putida (strain W619): gatB (B1JDP2)
- Pseudomonas savastanoi pv. phaseolicola (strain 1448A / Race 6) (Pseudomonas syringae pv. phaseolicola (strain 1448A / Race 6)): gatB (Q48E91)
- Pseudomonas syringae pv. syringae (strain B728a): gatB (Q4ZNS6)
- Pseudomonas syringae pv. tomato (strain ATCC BAA-871 / DC3000): gatB (Q87WR8)
- Pseudothermotoga lettingae (strain ATCC BAA-301 / DSM 14385 / NBRC 107922 / TMO) (Thermotoga lettingae): gatB (A8F5H5)
- Psychrobacter arcticus (strain DSM 17307 / VKM B-2377 / 273-4): gatB (Q4FUG5)
- Psychrobacter cryohalolentis (strain ATCC BAA-1226 / DSM 17306 / VKM B-2378 / K5): gatB (Q1QDJ5)
- Pyricularia oryzae (strain 70-15 / ATCC MYA-4617 / FGSC 8958) (Rice blast fungus) (Magnaporthe oryzae): MGG_03390 (A4R713)
- Ralstonia nicotianae (strain ATCC BAA-1114 / GMI1000) (Ralstonia solanacearum): gatB (Q8Y3C6)
- Ralstonia pickettii (strain 12J): gatB (B2U7W0)
- Rhizobium etli (strain ATCC 51251 / DSM 11541 / JCM 21823 / NBRC 15573 / CFN 42): gatB (Q2K933)
- Rhizobium etli (strain CIAT 652): gatB (B3PXX8)
- Rhizobium johnstonii (strain DSM 114642 / LMG 32736 / 3841) (Rhizobium leguminosarum bv. viciae): gatB (Q1MHI9)
- Rhizobium leguminosarum bv. trifolii (strain WSM2304): gatB (B5ZMJ6)
- Rhizobium meliloti (strain 1021) (Ensifer meliloti) (Sinorhizobium meliloti): gatB (Q92QK5)
- Rhizorhabdus wittichii (strain DSM 6014 / CCUG 31198 / JCM 15750 / NBRC 105917 / EY 4224 / RW1) (Sphingomonas wittichii): gatB (A5V3U9)
- Rhodococcus erythropolis (strain PR4 / NBRC 100887): gatB (C0ZXL3)
- Rhodococcus jostii (strain RHA1): gatB (Q0S2I1)
- Rhodococcus opacus (strain B4): gatB (C1B2L3)
- Rhodopirellula baltica (strain DSM 10527 / NCIMB 13988 / SH1): gatB (Q7UK56)
- Rhodopseudomonas palustris (strain ATCC BAA-98 / CGA009): gatB (P61347)
- Rhodopseudomonas palustris (strain BisA53): gatB (Q07L96)
- Rhodopseudomonas palustris (strain BisB18): gatB (Q215W3)
- Rhodopseudomonas palustris (strain BisB5): gatB (Q135J9)
- Rhodopseudomonas palustris (strain HaA2): gatB (Q2IXB5)
- Rhodospirillum centenum (strain ATCC 51521 / SW): gatB (B6IPU4)
- Rhodospirillum rubrum (strain ATCC 11170 / ATH 1.1.1 / DSM 467 / LMG 4362 / NCIMB 8255 / S1): gatB (Q2RPH5)
- Ricinus communis (Castor bean): GATB (B9SQR9)
- Rickettsia africae (strain ESF-5): gatB (C3PMI9)
- Rickettsia bellii (strain OSU 85-389): gatB (A8GV45)
- Rickettsia bellii (strain RML369-C): gatB (Q1RHE8)
- Rickettsia canadensis (strain McKiel): gatB (A8EXM0)
- Rickettsia conorii (strain ATCC VR-613 / Malish 7): gatB (Q92J76)
- Rickettsia felis (strain ATCC VR-1525 / URRWXCal2) (Rickettsia azadi): gatB (Q4UKF0)
- Rickettsia peacockii (strain Rustic): gatB (C4K0R5)
- Rickettsia prowazekii (strain Madrid E): gatB (Q9ZE11)
- Rickettsia rickettsii (strain Iowa): gatB (B0BWC2)
- Rickettsia rickettsii (strain Sheila Smith): gatB (A8GQX6)
- Rickettsia typhi (strain ATCC VR-144 / Wilmington): gatB (Q68XL7)
- Rippkaea orientalis (strain PCC 8801 / RF-1) (Cyanothece sp. (strain PCC 8801)): gatB (B7K293)
- Roseiflexus castenholzii (strain DSM 13941 / HLO8): gatB (A7NQY6)
- Roseiflexus sp. (strain RS-1): gatB (A5USB5)
- Roseobacter denitrificans (strain ATCC 33942 / OCh 114) (Erythrobacter sp. (strain OCh 114)) (Roseobacter denitrificans): gatB (Q163L1)
- Ruegeria pomeroyi (strain ATCC 700808 / DSM 15171 / DSS-3) (Silicibacter pomeroyi): gatB (Q5LPK1)
- Ruegeria sp. (strain TM1040) (Silicibacter sp.): gatB (Q1GIT2)
- Ruminiclostridium cellulolyticum (strain ATCC 35319 / DSM 5812 / JCM 6584 / H10) (Clostridium cellulolyticum): gatB (B8I602)
- Ruthia magnifica subsp. Calyptogena magnifica: gatB (A1AW14)
- Saccharolobus solfataricus (strain ATCC 35092 / DSM 1617 / JCM 11322 / P2) (Sulfolobus solfataricus): gatB (Q980Q3)
- Saccharomyces cerevisiae (strain ATCC 204508 / S288c) (Baker's yeast): PET112 (P33893)
- Saccharomyces cerevisiae (strain AWRI1631) (Baker's yeast): PET112 (B5VDR1)
- Saccharomyces cerevisiae (strain JAY291) (Baker's yeast): PET112 (C7GK54)
- Saccharomyces cerevisiae (strain Lalvin EC1118 / Prise de mousse) (Baker's yeast): PET112 (C8Z3R4)
- Saccharomyces cerevisiae (strain RM11-1a) (Baker's yeast): PET112 (B3LNL2)
- Saccharomyces cerevisiae (strain YJM789) (Baker's yeast): PET112 (A6ZKM2)
- Saccharophagus degradans (strain 2-40 / ATCC 43961 / DSM 17024): gatB (Q21FS7)
- Salinibacter ruber (strain DSM 13855 / M31): gatB (Q2S1B9)
- Salinispora arenicola (strain CNS-205): gatB (A8M5E7)
- Salinispora tropica (strain ATCC BAA-916 / DSM 44818 / JCM 13857 / NBRC 105044 / CNB-440): gatB (A4X491)
- Scheffersomyces stipitis (strain ATCC 58785 / CBS 6054 / NBRC 10063 / NRRL Y-11545) (Yeast) (Pichia stipitis): PET112 (A3GFV6)
- Schizosaccharomyces japonicus (strain yFS275 / FY16936) (Fission yeast): SJAG_01577 (B6JYB6)
- Schizosaccharomyces pombe (strain 972 / ATCC 24843) (Fission yeast): gta2 (Q9UT77)
- Shouchella clausii (strain KSM-K16) (Alkalihalobacillus clausii): gatB (Q5WJ19)
- Sinorhizobium fredii (strain NBRC 101917 / NGR234): gatB (C3MAA7)
- Sinorhizobium medicae (strain WSM419) (Ensifer medicae): gatB (A6U821)
- Solidesulfovibrio magneticus (strain ATCC 700980 / DSM 13731 / RS-1) (Desulfovibrio magneticus): gatB (C4XIR3)
- Sorghum bicolor (Sorghum) (Sorghum vulgare): GATB (C5Y3V8)
- Staphylococcus aureus: gatB (Q9RF06)
- Staphylococcus aureus (strain COL): gatB (Q5HEM3)
- Staphylococcus aureus (strain JH1): gatB (A6U304)
- Staphylococcus aureus (strain JH9): gatB (A5IU66)
- Staphylococcus aureus (strain MRSA252): gatB (Q6GFF8)
- Staphylococcus aureus (strain MSSA476): gatB (Q6G834)
- Staphylococcus aureus (strain MW2): gatB (P64202)
- Staphylococcus aureus (strain Mu3 / ATCC 700698): gatB (A7X426)
- Staphylococcus aureus (strain Mu50 / ATCC 700699): gatB (P64201)
- Staphylococcus aureus (strain N315): gatB (P99169)
- Staphylococcus aureus (strain NCTC 8325 / PS 47): gatB (Q2FWZ0)
- Staphylococcus aureus (strain Newman): gatB (A6QIC7)
- Staphylococcus aureus (strain USA300 / TCH1516): gatB (A8Z2R3)
- Staphylococcus aureus (strain USA300): gatB (Q2FFJ6)
- Staphylococcus aureus (strain bovine RF122 / ET3-1): gatB (Q2YU27)
- Staphylococcus carnosus (strain TM300): gatB (B9DMT7)
- Staphylococcus epidermidis (strain ATCC 12228 / FDA PCI 1200): gatB (Q8CRU4)
- Staphylococcus epidermidis (strain ATCC 35984 / DSM 28319 / BCRC 17069 / CCUG 31568 / BM 3577 / RP62A): gatB (Q5HN35)
- Staphylococcus haemolyticus (strain JCSC1435): gatB (Q4L7L3)
- Staphylococcus saprophyticus subsp. saprophyticus (strain ATCC 15305 / DSM 20229 / NCIMB 8711 / NCTC 7292 / S-41): gatB (Q49YU3)
- Staphylococcus sp: gatB (Q45486)
- Streptococcus agalactiae serotype III (strain NEM316): gatB (Q8E3P5)
- Streptococcus agalactiae serotype Ia (strain ATCC 27591 / A909 / CDC SS700): gatB (Q3JZM2)
- Streptococcus agalactiae serotype V (strain ATCC BAA-611 / 2603 V/R): gatB (Q8DY26)
- Streptococcus equi subsp. equi (strain 4047): gatB (C0M7E9)
- Streptococcus equi subsp. zooepidemicus (strain H70): gatB (C0ME96)
- Streptococcus equi subsp. zooepidemicus (strain MGCS10565): gatB (B4U198)
- Streptococcus gordonii (strain Challis / ATCC 35105 / BCRC 15272 / CH1 / DL1 / V288): gatB (A8AVE3)
- Streptococcus mutans serotype c (strain ATCC 700610 / UA159): gatB (Q8DSG6)
- Streptococcus pneumoniae (strain 70585): gatB (C1C5H1)
- Streptococcus pneumoniae (strain ATCC 700669 / Spain 23F-1): gatB (B8ZLK0)
- Streptococcus pneumoniae (strain ATCC BAA-255 / R6): gatB (Q8DR11)
- Streptococcus pneumoniae (strain CGSP14): gatB (B2ILX7)
- Streptococcus pneumoniae (strain Hungary19A-6): gatB (B1I9M7)
- Streptococcus pneumoniae (strain JJA): gatB (C1CCJ9)
- Streptococcus pneumoniae (strain P1031): gatB (C1CIT7)
- Streptococcus pneumoniae (strain Taiwan19F-14): gatB (C1CPU6)
- Streptococcus pneumoniae serotype 19F (strain G54): gatB (B5E1P6)
- Streptococcus pneumoniae serotype 2 (strain D39 / NCTC 7466): gatB (Q04M42)
- Streptococcus pneumoniae serotype 4 (strain ATCC BAA-334 / TIGR4): gatB (Q97SE7)
- Streptococcus pyogenes serotype M1: gatB (Q99YC1)
- Streptococcus pyogenes serotype M12 (strain MGAS2096): gatB (Q1JA75)
- Streptococcus pyogenes serotype M12 (strain MGAS9429): gatB (Q1JKC8)
- Streptococcus pyogenes serotype M18 (strain MGAS8232): gatB (Q8NZM1)
- Streptococcus pyogenes serotype M2 (strain MGAS10270): gatB (Q1JFC0)
- Streptococcus pyogenes serotype M28 (strain MGAS6180): gatB (Q48RQ5)
- Streptococcus pyogenes serotype M3 (strain ATCC BAA-595 / MGAS315): gatB (P0DB26)
- Streptococcus pyogenes serotype M3 (strain SSI-1): gatB (P0DB27)
- Streptococcus pyogenes serotype M4 (strain MGAS10750): gatB (Q1J570)
- Streptococcus pyogenes serotype M49 (strain NZ131): gatB (B5XHZ8)
- Streptococcus pyogenes serotype M5 (strain Manfredo): gatB (A2RCV8)
- Streptococcus pyogenes serotype M6 (strain ATCC BAA-946 / MGAS10394): gatB (Q5XAC8)
- Streptococcus sanguinis (strain SK36): gatB (A3CLF9)
- Streptococcus suis (strain 05ZYH33): gatB (A4VT84)
- Streptococcus suis (strain 98HAH33): gatB (A4VZG6)
- Streptococcus thermophilus (strain ATCC BAA-250 / LMG 18311): gatB (Q5M313)
- Streptococcus thermophilus (strain ATCC BAA-491 / LMD-9): gatB (Q03J82)
- Streptococcus thermophilus (strain CNRZ 1066): gatB (Q5LYF0)
- Streptococcus uberis (strain ATCC BAA-854 / 0140J): gatB (B9DVG5)
- Streptomyces avermitilis (strain ATCC 31267 / DSM 46492 / JCM 5070 / NBRC 14893 / NCIMB 12804 / NRRL 8165 / MA-4680): gatB (Q82JL2)
- Streptomyces coelicolor (strain ATCC BAA-471 / A3(2) / M145): gatB (Q9Z578)
- Stutzerimonas stutzeri (strain A1501) (Pseudomonas stutzeri): gatB (A4VIA8)
- Sulfolobus acidocaldarius (strain ATCC 33909 / DSM 639 / JCM 8929 / NBRC 15157 / NCIMB 11770): gatB (Q4JAU9)
- Sulfurimonas denitrificans (strain ATCC 33889 / DSM 1251) (Thiomicrospira denitrificans (strain ATCC 33889 / DSM 1251)): gatB (Q30QX0)
- Sulfurisphaera tokodaii (strain DSM 16993 / JCM 10545 / NBRC 100140 / 7) (Sulfolobus tokodaii): gatB (Q975Z6)
- Sulfurovum sp. (strain NBC37-1): gatB (A6QAM1)
- Symbiobacterium thermophilum (strain DSM 24528 / JCM 14929 / IAM 14863 / T): gatB (Q67KJ3)
- Synechococcus elongatus (strain ATCC 33912 / PCC 7942 / FACHB-805) (Anacystis nidulans R2): gatB (Q31S19)
- Synechococcus sp. (strain ATCC 27144 / PCC 6301 / SAUG 1402/1) (Anacystis nidulans): gatB (Q5N294)
- Synechococcus sp. (strain CC9605): gatB (Q3AGQ3)
- Synechococcus sp. (strain CC9902): gatB (Q3AVV7)
- Synechococcus sp. (strain JA-2-3B'a(2-13)) (Cyanobacteria bacterium Yellowstone B-Prime): gatB (Q2JNH3)
- Synechococcus sp. (strain JA-3-3Ab) (Cyanobacteria bacterium Yellowstone A-Prime): gatB (Q2JXB3)
- Synechococcus sp. (strain WH7803): gatB (A5GPE6)
- Synechocystis sp. (strain ATCC 27184 / PCC 6803 / Kazusa): gatB (P74215)
- Syntrophotalea carbinolica (strain DSM 2380 / NBRC 103641 / GraBd1) (Pelobacter carbinolicus): gatB (Q3A2J9)
- Syntrophus aciditrophicus (strain SB): gatB1 (Q2LPY6), gatB2 (Q2LXN0)
- Talaromyces marneffei (strain ATCC 18224 / CBS 334.59 / QM 7333) (Penicillium marneffei): PMAA_019330 (B6Q348)
- Talaromyces stipitatus (strain ATCC 10500 / CBS 375.48 / QM 6759 / NRRL 1006) (Penicillium stipitatum): TSTA_027330 (B8M501)
- Teredinibacter turnerae (strain ATCC 39867 / T7901): gatB (C5BSY9)
- Thermoanaerobacter pseudethanolicus (strain ATCC 33223 / 39E) (Clostridium thermohydrosulfuricum): gatB (B0KBN3)
- Thermoanaerobacter sp. (strain X514): gatB (B0K3S4)
- Thermobifida fusca (strain YX): gatB (Q47SC0)
- Thermodesulfovibrio yellowstonii (strain ATCC 51303 / DSM 11347 / YP87): gatB (B5YL60)
- Thermomicrobium roseum (strain ATCC 27502 / DSM 5159 / P-2): gatB (B9KZK4)
- Thermosipho africanus (strain TCF52B): gatB (B7IHR3)
- Thermosipho melanesiensis (strain DSM 12029 / CIP 104789 / BI429): gatB (A6LLK6)
- Thermosynechococcus vestitus (strain NIES-2133 / IAM M-273 / BP-1): gatB (Q8DGC4)
- Thermotoga maritima (strain ATCC 43589 / DSM 3109 / JCM 10099 / NBRC 100826 / MSB8): gatB (Q9X100)
- Thermotoga neapolitana (strain ATCC 49049 / DSM 4359 / NBRC 107923 / NS-E): gatB (B9K942)
- Thermotoga petrophila (strain ATCC BAA-488 / DSM 13995 / JCM 10881 / RKU-1): gatB (A5IMT3)
- Thermotoga sp. (strain RQ2): gatB (B1LC74)
- Thermus thermophilus (strain ATCC 27634 / DSM 579 / HB8): gatB (Q9LCX2)
- Thermus thermophilus (strain ATCC BAA-163 / DSM 7039 / HB27): gatB (Q72H75)
- Thioalkalivibrio sulfidiphilus (strain HL-EbGR7): gatB (B8GL96)
- Thiobacillus denitrificans (strain ATCC 25259 / T1): gatB (Q3SM40)
- Treponema denticola (strain ATCC 35405 / DSM 14222 / CIP 103919 / JCM 8153 / KCTC 15104): gatB (P61348)
- Treponema pallidum (strain DSM 117211 / Nichols): gatB (O83984)
- Treponema pallidum subsp. pallidum (strain SS14): gatB (B2S4Q8)
- Trichlorobacter lovleyi (strain ATCC BAA-1151 / DSM 17278 / SZ) (Geobacter lovleyi): gatB (B3EA25)
- Trichodesmium erythraeum (strain IMS101): gatB (Q10XY9)
- Trichormus variabilis (strain ATCC 29413 / PCC 7937) (Anabaena variabilis): gatB (Q3M629)
- Tropheryma whipplei (strain TW08/27) (Whipple's bacillus): gatB (Q83HX1)
- Tropheryma whipplei (strain Twist) (Whipple's bacillus): gatB (Q83GA2)
- Ureaplasma parvum serovar 3 (strain ATCC 27815 / 27 / NCTC 11736): gatB (B1AJI4)
- Ureaplasma parvum serovar 3 (strain ATCC 700970): gatB (Q9PPU6)
- Ureaplasma urealyticum serovar 10 (strain ATCC 33699 / Western): gatB (B5ZC51)
- Vanderwaltozyma polyspora (strain ATCC 22028 / DSM 70294 / BCRC 21397 / CBS 2163 / NBRC 10782 / NRRL Y-8283 / UCD 57-17) (Kluyveromyces polysporus): PET112 (A7TI41)
- Variovorax paradoxus (strain S110): gatB (C5CY39)
- Verticillium alfalfae (strain VaMs.102 / ATCC MYA-4576 / FGSC 10136) (Verticillium wilt of alfalfa) (Verticillium albo-atrum): VDBG_03509 (C9SFZ6)
- Vesicomyosocius okutanii subsp. Calyptogena okutanii (strain HA): gatB (A5CX66)
- Wolbachia pipientis subsp. Culex pipiens (strain wPip): gatB (B3CN64)
- Wolbachia pipientis wMel: gatB (P61349)
- Wolbachia sp. subsp. Brugia malayi (strain TRS): gatB (Q5GRT2)
- Wolbachia sp. subsp. Drosophila simulans (strain wRi): gatB (C0R5B9)
- Wolinella succinogenes (strain ATCC 29543 / DSM 1740 / CCUG 13145 / JCM 31913 / LMG 7466 / NCTC 11488 / FDC 602W) (Vibrio succinogenes): gatB (Q7M7Y2)
- Xanthobacter versatilis: gatB (A7IMA9)
- Yarrowia lipolytica (strain CLIB 122 / E 150) (Yeast) (Candida lipolytica): PET112 (Q6C6I6)
- Zygosaccharomyces rouxii (Yeast) (Saccharomyces rouxii): PET112 (C5DQW8)
- Zymomonas mobilis subsp. mobilis (strain ATCC 31821 / ZM4 / CP4): gatB (Q5NPF4)
